Possible Homo sapiens genes, matched automatically to the figure's text: APC, GSK3B, CTNNB1, RHOA, RUNX2, LRP6, LRP5, ROR2
Possible Mus musculus genes, matched automatically to the figure's text: Prot, Apc, Gsk3b, Ctnnb1, Rhoa, Runx2, Lrp6, Lrp5, Ror2

Caption: Canonical and non-canonical Wnt signaling pathways. (a) Wnt signaling OFF: If there is no Wnt ligand, or if sclerostin prevents its binding to the receptor complex, the destruction complex Axin-APC-CK1α-GSK3 phosphorylates β-catenin, targeting it for ubiquitination and degradation by the proteasome. (b) Wnt signaling ON: Canonical Wnt signaling is activated by Wnt ligands binding to Frizzled receptors and LRP5/6 co-receptors, resulting in the recruitment of axin and disheveled by the receptor complex and leading to GSK3 inhibition, the mechanism of which is still debated. β-catenin accumulates, translocates into the nucleus and associates with transcription factors to induces the expression of target genes. Scl-Ab blocks the action of sclerostin, preventing its binding to Lrp5/6 and therefore canonical Wnt signaling inhibition. (c) Non-canonical Wnt signaling can also be activated by binding of Wnt ligands to Frizzled receptors. In the Wnt/Ca2+ pathway, increased intracellular calcium concentration, possibly via G proteins and PLC, activates CaMKII, PKC and NFAT. In the Wnt/planar cell polarity (PCP) pathway, small G proteins such as Rac and Rho are activated, resulting in JUNK and ROCK activity. APC: APC adenomatous polyposis coli; CaMKII: calmodulin-dependent protein kinase type 2; CK1α: Casein kinase 1 α; GSK3: Glycogen synthase kinase 3; JUNK: Jun kinase; LRP: Low-density lipoprotein receptor-related protein; NFAT: Nuclear factor of activated T cells; PKC: Protein kinase C; PLC: phospholipase C; ROCK: RHO-associated kinase; ROR: Receptor-tyrosine-kinase-like orphan receptor; Scl-Ab: Anti-sclerostin antibody.
Paper: Anti-Sclerostin Antibodies in Osteoporosis and Other Bone Diseases. Stéphanie Fabre, et al. J Clin Med. 2020 Nov;9(11):3439. PMC7694131, F1
Pathway figure: Canonical and non-canonical Wnt signaling pathways
